Relations of Homo sapiens LRRC10B in Comparative Toxicogenomics Database, through Pathway Commons
Gene-to-gene relations here were derived automatically, often by joining two papers through a shared chemical. They need not mean that one gene acts on the other.

LRRC10B has its expression controlled by NOG [PMID 27188386].
LRRC10B is affected by acrylamide [PMID 32763439]; belinostat [PMID 27188386]; benzo[a]pyrene [PMID 27901495]; bis(2-ethylhexyl) phthalate [PMID 31163220]; bisphenol A [PMID 31601247, 33670352]; butanal [PMID 26079696]; dorsomorphin [PMID 27188386]; fulvestrant [PMID 31601247]; gold molecular entity [PMID 34973136]; pentanal [PMID 26079696]; triclosan [PMID 30510588]; valproic acid [PMID 25979313, 26272509, 27188386, 28001369, 29154799]; vorinostat [PMID 27188386].